MNXR206983: reaction in the MetaNetX namespace

Reaction: D-glucuronate + trans-lactone-fluvastatin = fluvstatin-glucuronide
Mass and charge balanced.
Compounds:
- D-glucuronate (MNXM1105765; chebi:58720), C6H9O7, charge -1, SMILES O=C([O-])[C@H]1OC(O)[C@H](O)[C@@H](O)[C@@H]1O
- trans-lactone-fluvastatin (MNXM1583106; vmhM:tlacfvs), C24H23FNNaO3, charge 0, SMILES CC(C)N1C2=CC=CC=C2C(C2=CC=C(F)C=C2)=C1/C=C/C1CC([O-])CC(=O)O1.[Na+]
- fluvstatin-glucuronide (MNXM1582453; vmhM:fvsgluc), C30H32FNNaO10, charge -1, SMILES CC(C)N1C2=CC=CC=C2C(C2=CC=C(F)C=C2)=C1/C=C/C(O)CC(CC(=O)[O-])OC1OC(C(=O)[O-])C(O)C(O)C1O.[Na+]

The same reaction in each source database:
- VMH TLACFVShc: fluvstatin-glucuronide => D-glucuronate + trans-lactone-fluvastatin
